beta-D-GlcNAc46Pyr-(1->3)-beta-L-Rha-(1->4)-alpha-D-GlcNAc-PP-Und (cpd47487) in ModelSEED biochemistry

formula C80H127N2O23P2, charge -3, mass 1546.83; SMILES CC(=O)N[C@H]1[C@@H](OP(=O)([O-])OP(=O)([O-])OC/C=C(/C)CC/C=C(/C)CC/C=C(/C)CC/C=C(/C)CC/C=C(/C)CC/C=C(/C)CC/C=C(/C)CC/C=C(/C)CC/C=C(\C)CC/C=C(\C)CCC=C(C)C)O[C@H](CO)[C@@H](O[C@H]2O[C@@H](C)[C@H](O)[C@@H](O[C@@H]3O[C@@H]4CO[C@@](C)(C(=O)[O-])O[C@H]4[C@H](O)[C@H]3NC(C)=O)[C@H]2O)[C@@H]1O; InChIKey VPUWVRXSDPEFQX-FKPPOWMTSA-K

Synonyms: N-acetyl--4,6-pyruvoyl-beta-D-glucosaminyl-(1->3)-beta-L-rhamnopyranosyl-(1->4)-N-acetyl-alpha-D-glucosaminyl-diphospho-ditrans,octacis-undecaprenol

MetaCyc CPD-24298

Formed in:
- H+ [outside] + beta-D-GlcNAc46Pyr-(1->3)-beta-L-Rha-(1->4)-alpha-D-GlcNAc-PP-Und [inside] <=> H+ [inside] + beta-D-GlcNAc46Pyr-(1->3)-beta-L-Rha-(1->4)-alpha-D-GlcNAc-PP-Und [outside] (rxn59318)
- Phosphoenolpyruvate + beta-D-GlcNAc-(1->3)-beta-L-Rha-(1->4)-alpha-D-GlcNAc-PP-Und => Phosphate + beta-D-GlcNAc46Pyr-(1->3)-beta-L-Rha-(1->4)-alpha-D-GlcNAc-PP-Und (rxn60255)
Consumed in:
- 2 beta-D-GlcNAc46Pyr-(1->3)-beta-L-Rha-(1->4)-alpha-D-GlcNAc-PP-Und <=> H+ + Bactoprenyl diphosphate + Escherichia coli serotype O:149 O antigen (rxn57310)